FABP1
Organism: Homo sapiens
Identifier: P07148
Protein name: Fatty acid-binding protein, liver

Regulation collected from pathway and interaction resources:
1. PPARA (Peroxisome proliferator-activated receptor alpha) inhibits FABP1 [HPRD, SPIKE, Wang; PMID 11226238, 16189514]
2. Signalling regulators without a cited paper, each activates FABP1: CITED2, CREBBP, EGFR, EP300, MED1, NCOA1, NRIP1, PPARGC1A, RXRA, RXRB, RXRG, SRA1 [Wang]
3. Signalling regulators without a cited paper, each inhibits FABP1: JUN, RELA, SP1, STAT5A, STAT5B [Wang]
4. PPARA (Peroxisome proliferator-activated receptor alpha) induces transcription of FABP1 [ExTRI, KEGG, NTNU.Curated, RegNetwork, TRED, DoRothEA confidence A; PMID 11284737, 12479582, 15337740, 19710929, 23318274, 9276450]
5. HNF1A (Hepatocyte nuclear factor 1-alpha) induces transcription of FABP1 [ExTRI, NTNU.Curated, TRRUST, DoRothEA confidence D; PMID 14715527, 20357450]
6. CEBPA (CCAAT/enhancer-binding protein alpha) represses transcription of FABP1 [ExTRI, NTNU.Curated, PAZAR, DoRothEA confidence D; PMID 23318274]
7. FOXA1 (Hepatocyte nuclear factor 3-alpha) induces transcription of FABP1 [ENCODE-proximal, ExTRI, NTNU.Curated, PAZAR, DoRothEA confidence D; PMID 23318274]
8. PPARGC1B (Peroxisome proliferator-activated receptor gamma coactivator 1-beta) induces transcription of FABP1 [NTNU.Curated; PMID 16950764]
9. RXRA (Retinoic acid receptor RXR-alpha) induces transcription of FABP1 [ENCODE-proximal, ExTRI, NTNU.Curated; PMID 16950764]
10. hsa-miR-603 targets the mRNA of FABP1 [miRTarBase; PMID 34056002]
11. Small molecules without a cited paper, each acts on FABP1: 5743 [CancerDrugsDB]
12. Binding partners, no direction known: PPARG [HPRD, SPIKE; PMID 11226238, 16189514]

Intercellular roles and location: intracellular, receptor